PLCL1 (Homo sapiens): relations recorded in Comparative Toxicogenomics Database
Pathway Commons computed the links between genes from records about chemicals. Many just mean that two genes share a chemical or a treatment in the cited papers.

PLCL1 is affected by 4,4'-sulfonyldiphenol [PMID 31601247]; Arsenic Trioxide [PMID 24356939]; CGP 52608 [PMID 28238834]; aflatoxin B1 [PMID 20106945, 22100608]; benzo[a]pyrene [PMID 20106945, 27901495]; bisphenol A [PMID 27685785]; bisphenol F [PMID 31601247]; clothianidin [PMID 31626844]; cobalt dichloride [PMID 19320972, 24386269]; crocidolite asbestos [PMID 20831825]; cyclosporin A [PMID 20106945]; fluoxetine [PMID 24356939]; folic acid [PMID 21867686]; fulvestrant [PMID 31601247]; hexachlorocyclohexane [PMID 24356939]; prednisolone [PMID 24356939]; sirolimus [PMID 24356939]; sodium arsenite [PMID 25879800]; sulforaphane [PMID 31838189]; urethane [PMID 28818685]; valproic acid [PMID 23179753].
PLCL1 is in a complex with RORA.